Cyclic AMP
Chilo suppressalis, Comparative Toxicogenomics Database, MeSH D000242

Interactions in context:
- Chlorpromazine inhibits the reaction [[Octopamine results in increased activity of OCTBETA2R protein] which results in increased abundance of Cyclic AMP] (PMID 22786641)
- Mianserin inhibits the reaction [[Octopamine results in increased activity of OCTBETA2R protein] which results in increased abundance of Cyclic AMP] (PMID 22786641)
- [Octopamine results in increased activity of OCTBETA2R protein] which results in increased abundance of Cyclic AMP (PMID 22786641)
- Phentolamine inhibits the reaction [[Octopamine results in increased activity of OCTBETA2R protein] which results in increased abundance of Cyclic AMP] (PMID 22786641)
- [Clonidine results in increased activity of TYRR protein] inhibits the reaction [Colforsin results in increased abundance of Cyclic AMP] (PMID 23129510)
- [Tyramine results in increased activity of TYRR protein] inhibits the reaction [Colforsin results in increased abundance of Cyclic AMP] (PMID 23129510)
